Curated chemical-gene interactions, Comparative Toxicogenomics Database
Organism: organism not stated

The compound results in decreased activity of protein:
- THRB (PMID 20410157)

Compound: cycloprothrin (MeSH C528277)
